MNXR200039: reaction in the MetaNetX namespace

Reaction: (15S)-hydroxy-(5Z,8Z,11Z,13E)-eicosatetraenoate (MNXM2059) + a reduced two electron carrier (MNXM36) + O2 (MNXM735438) = 8,15-DiHETE (MNXM39239) + Acceptor (MNXM8975) + H2O (WATER)
Not balanced or not checked.
Compounds:
- (15S)-hydroxy-(5Z,8Z,11Z,13E)-eicosatetraenoate (MNXM2059; chebi:57409), C20H31O3, charge -1, SMILES CCCCC[C@H](O)/C=C/C=C\C/C=C\C/C=C\CCCC(=O)[O-]
- a reduced two electron carrier (MNXM36; metacycM:Donor-H2), H4*, charge 0, SMILES [H][*]([H])([H])[H]
- O2 (MNXM735438; chebi:15379), O2, charge 0, SMILES O=O
- 8,15-DiHETE (MNXM39239; chebi:88456), C20H32O4, charge 0, SMILES CCCCCC(O)/C=C/C=C\C=C\C(O)C/C=C\CCCC(=O)O
- Acceptor (MNXM8975; keggC:C00028)
- H2O (WATER; mnx:WATER), H2O, charge 0, SMILES [H]O[H]

The same reaction in each source database:
- MetaCyc RXN-23430: 15(S)-HETE + dioxygen + a reduced two electron carrier => 8,15-diHETE + an oxidized electron carrier + H2O
